ModelSEED model template for core metabolism, version 6. Each reaction is followed by the functional roles that bring it into a model.

NH3 [extracellular] <=> NH3 [cytosol] (rxn05466; universal)
  requires: Ammonium transporter OR (Putative ammonium transporter MJ1343 AND ammonium transporter family protein AND Ammonia permease AND Ammonium transporter family AND cation transporters (Na(+), K(+), Ca(2+), NH4(+), etc.) AND Ammonia transporter)
NADH [cytosol] + H+ [cytosol] + Nitrous oxide [extracellular] => H2O [cytosol] + NAD [cytosol] + N2 [extracellular] (rxn11937; conditional)
  requires: Nitrous-oxide reductase (EC 1.7.99.6)
H+ [extracellular] + Nitrite [extracellular] <=> H+ [cytosol] + Nitrite [cytosol] (rxn05625; conditional)
  requires: formate/nitrite transporter family protein OR Nitrate/nitrite transporter OR Formate/nitrite family of transporters OR Nitrate/nitrite transporter NarK OR Nitrate/nitrite transporter NarK/U OR Nitrate/nitrite transporter NarT OR Nitrate/nitrite transporter NarU OR Nitrate/nitrite transporter NarK/U 1 OR Nitrate transporter NasA OR Nitrite transporter NirC OR Nitrate/nitrite transporter CHU_1319, NarK/U family
H+ [extracellular] + Nitrate [extracellular] => H+ [cytosol] + Nitrate [cytosol] (rxn05627; conditional)
  requires: Nitrate/nitrite transporter OR Nitrate/nitrite transporter NarK OR Nitrate/nitrite transporter NarK/U OR Nitrate/nitrite transporter NarT OR Nitrate/nitrite transporter NarU OR Nitrate/nitrite transporter NarK/U 1 OR Nitrate transporter NasA OR Uncharacterized MFS-type transporter MSMEG_0433, NarK/U family OR Nitrate/nitrite transporter CHU_1319, NarK/U family

The pathway above is Nitrogen Metabolism.